An enzyme

This enzyme is Transferred to 1.14.13.66.
EC 1.14.12.6
Class: Oxidoreductases > Acting on paired donors, with incorporation or reduction of molecular oxygen > With NADH or NADPH as one donor, and incorporation of two atoms of oxygen into the other donor

Comment:
- Transferred entry: 2-hydroxycyclohexanone 2-monooxygenase. Now EC 1.14.13.66, 2-hydroxycyclohexanone 2-monooxygenase

History:
- EC 1.14.12.6 created 1978, deleted 1999
